A compound

Properties:
Formula: C53H52Cl2N8O17
Exact mass: 1142.2827
Mol weight: 1143.92

Reactions:
UDP-glucose + this compound <=> UDP + Desvancosaminyl-vancomycin (R10594, EC 2.4.1.310)

The compound described above: Vancomycin aglycone
KEGG compound C20719

Cross-references:
CAS: 82198-76-3
PubChem: 254741188
